Schematic diagram illustrating the signal transduction pathway involved in BDNF-mediated MMP-9 expression
Brain-Derived Neurotrophic Factor Induces Matrix Metalloproteinase 9 Expression in Neurons via the Serum Response Factor/c-Fos Pathway. Bozena Kuzniewska, et al. Mol Cell Biol. 2013 Jun;33(11):2149-2162. PMC3648073, Fig 11

Schematic diagram illustrating the signal transduction pathway involved in BDNF-mediated MMP-9 expression. BDNF-induced activation of TrkB results in signal propagation through ERK1/2 and leads to activation of SRF/MKL-dependent transcription. The downstream cascade involves transcription of the c-Fos gene, leading to activation of MMP-9 promoter gene expression.

Automatic matches of the figure's words to Homo sapiens gene names (unchecked): NTRK2, MAPK3, BDNF, FOS, MAPK1, SRF, MMP9
